Pathway figure: Innate receptor signaling and stefin B influence NFKB activation and caspase-11 expression in macrophages
Paper: Innate Immune Response in Brain, NF-Kappa B Signaling and Cystatins. Nataša Kopitar-Jerala. Front Mol Neurosci. 2015;8:73. PMC4673337, Figure 1
Text mining of the figure suggests these Homo sapiens genes: TLR4, LBP, CD14, NLRP3, NEB, CASP1, IL18, SON, TIRAP, MYD88

Caption: Innate receptor signaling and stefin B influence NF-κB activation and caspase-11 expression in macrophages. Stefin B could act an inhibitor of cysteine cathepsins in cytosol (1) and nucleus (2) in mitochondria (3) prevents the excessive ROS formation. Toll-like receptor (TLR) signaling is activated by TLR ligands. Signaling through TLR4 which is located in plasma membrane activate NF-κB via MyD88 dependent pathway. Moreover, caspase-11 expression is regulated by NF-κB signaling. In addition, LPS stimulation results in increased mitochondrial ROS formation. LPS stimulation could lead to non-canonical inflammasome activation of caspase-11 and caspase-1 that results in IL-1β and IL-18 processing and secretion.
